Reaction: beta-D-arabinofuranose (MNXM167279) [side 1] + H(+) (MNXM1) [side 1] + ADP (MNXM40333) [side 1] + phosphate (MNXM9) [side 1] = beta-D-arabinofuranose (MNXM167279) [side 2] + ATP (MNXM3) [side 1] + H2O (WATER) [side 1]
Mass and charge balanced. Transport between compartments.

The same reaction in each source database:
- ModelSEED: H2O [inside] + ATP [inside] + beta-D-arabinofuranose [outside] = ADP [inside] + Phosphate [inside] + H+ [inside] + beta-D-arabinofuranose [inside]

Names: monosaccharide-transporting ATPase; 3.6.3.17-RXN.ce.metaexp.CPD-12043_CPD-12043; ATP phosphohydrolase (monosaccharide-importing)
EC numbers: 3.6.3.17 (Transferred entry: 7.5.2.8)
Source identifiers: ModelSEED rxn18389
MetaNetX MNXR174711
